Reaction: (9Z)-hexadecenoyl-CoA (MNXM1364251) + a 1-acyl-sn-glycero-3-phosphoethanolamine (n-C16:1) (MNXM6601) = CoA (MNXM727276) + Phosphatidylethanolamine (dihexadec-9enoyl, n-C16:1) (MNXM739592)
Mass and charge balanced.
Compounds:
- (9Z)-hexadecenoyl-CoA (MNXM1364251; chebi:61540), C37H60N7O17P3S, charge -4, SMILES CCCCCC/C=C\CCCCCCCC(=O)SCCNC(=O)CCNC(=O)[C@H](O)C(C)(C)COP(=O)([O-])OP(=O)([O-])OC[C@H]1O[C@@H](N2C=NC3=C2N=CN=C3N)[C@H](O)[C@@H]1OP(=O)([O-])[O-]
- a 1-acyl-sn-glycero-3-phosphoethanolamine (n-C16:1) (MNXM6601; metacycM:CPD0-2151), C21H42NO7P, charge 0, SMILES CCCCCCCCC=CCCCCCC(=O)OC[C@@H](O)COP(=O)([O-])OCC[NH3+]
- CoA (MNXM727276; chebi:57287), C21H32N7O16P3S, charge -4, SMILES CC(C)(COP(=O)([O-])OP(=O)([O-])OC[C@H]1O[C@@H](N2C=NC3=C2N=CN=C3N)[C@H](O)[C@@H]1OP(=O)([O-])[O-])[C@@H](O)C(=O)NCCC(=O)NCCS
- Phosphatidylethanolamine (dihexadec-9enoyl, n-C16:1) (MNXM739592; biggM:pe161), C37H70NO8P, charge 0, SMILES CCCCCCC=CCCCCCCCC(=O)OCC(COP(=O)([O-])OCC[NH3+])OC(=O)CCCCCCCC=CCCCCCC

The same reaction in each source database:
- BiGG: Coenzyme A + Phosphatidylethanolamine (dihexadec-9enoyl, n-C16:1) = Hexadecenoyl-CoA (n-C16:1CoA) + 1-Acyl-sn-glycero-3-phosphoethanolamine (n-C16:1)

Names: 2-lysophosphatidylethanolamine O-acyl transferase (16:1(9Z)/16:1(9Z))

Source identifiers: BiGG LPEAT_HDE_HDE_sn2_c
MetaNetX MNXR159376
